Relations of Homo sapiens SSR4P1 in Comparative Toxicogenomics Database, through Pathway Commons

SSR4P1 is affected by 17beta-estradiol [PMID 31614463]; aflatoxin B1 [PMID 22100608]; bisphenol A [PMID 31715268]; cisplatin [PMID 27392435]; folic acid [PMID 21867686]; rotenone [PMID 29955902]; valproic acid [PMID 29154799].